Organism: Maricaulis maris (strain MCS10) (Caulobacter maris)

Member: D-alanine--D-alanine ligase, gene ddl (Mmar10_2074), UniProt Q0AMX1, EC 6.3.2.4
  2 D-alanine + ATP = D-alanyl-D-alanine + ADP + phosphate + H(+) [RHEA:11224]
  Cofactors: Mg(2+), Mn(2+)
  Location: Cytoplasm
  Evidence for the pathway: by sequence model
Member: Phospho-N-acetylmuramoyl-pentapeptide-transferase, gene mraY (Mmar10_2081), UniProt Q0AMW4, EC 2.7.8.13
  UDP-N-acetyl-alpha-D-muramoyl-L-alanyl-gamma-D-glutamyl-meso-2,6-diaminopimeloyl-D-alanyl-D-alanine + di-trans,octa-cis-undecaprenyl phosphate = di-trans,octa-cis-undecaprenyl diphospho-N-acetyl-alpha-D-muramoyl-L-alanyl-D-glutamyl-meso-2,6-diaminopimeloyl-D-alanyl-D-alanine + UMP [RHEA:28386]
  Cofactors: Mg(2+)
  Location: Cell inner membrane; Multi-pass membrane protein
  Evidence for the pathway: by sequence model
Member: UDP-N-acetylglucosamine 1-carboxyvinyltransferase, gene murA (Mmar10_1126), UniProt Q0AQL8, EC 2.5.1.7
  phosphoenolpyruvate + UDP-N-acetyl-alpha-D-glucosamine = UDP-N-acetyl-3-O-(1-carboxyvinyl)-alpha-D-glucosamine + phosphate [RHEA:18681]
  Location: Cytoplasm
  Function: Cell wall formation. Adds enolpyruvyl to UDP-N-acetylglucosamine.
  Evidence for the pathway: by sequence model
Member: UDP-N-acetylenolpyruvoylglucosamine reductase, gene murB (Mmar10_2076), UniProt Q0AMW9, EC 1.3.1.98
  UDP-N-acetyl-alpha-D-muramate + NADP(+) = UDP-N-acetyl-3-O-(1-carboxyvinyl)-alpha-D-glucosamine + NADPH + H(+) [RHEA:12248]
  Cofactors: FAD
  Location: Cytoplasm
  Function: Cell wall formation.
  Evidence for the pathway: by sequence model
Member: UDP-N-acetylmuramate--L-alanine ligase, gene murC (Mmar10_2077), UniProt Q0AMW8, EC 6.3.2.8
  UDP-N-acetyl-alpha-D-muramate + L-alanine + ATP = UDP-N-acetyl-alpha-D-muramoyl-L-alanine + ADP + phosphate + H(+) [RHEA:23372]
  Location: Cytoplasm
  Function: Cell wall formation.
  Evidence for the pathway: by sequence model
Member: UDP-N-acetylglucosamine--N-acetylmuramyl-(pentapeptide) pyrophosphoryl-undecaprenol N-acetylglucosamine transferase, gene murG (Mmar10_2078), UniProt Q0AMW7, EC 2.4.1.227
  di-trans,octa-cis-undecaprenyl diphospho-N-acetyl-alpha-D-muramoyl-L-alanyl-D-glutamyl-meso-2,6-diaminopimeloyl-D-alanyl-D-alanine + UDP-N-acetyl-alpha-D-glucosamine = di-trans,octa-cis-undecaprenyl diphospho-[N-acetyl-alpha-D-glucosaminyl-(1->4)]-N-acetyl-alpha-D-muramoyl-L-alanyl-D-glutamyl-meso-2,6-diaminopimeloyl-D-alanyl-D-alanine + UDP + H(+) [RHEA:31227]
  Location: Cell inner membrane; Peripheral membrane protein; Cytoplasmic side
  Function: Cell wall formation. Catalyzes the transfer of a GlcNAc subunit on undecaprenyl-pyrophosphoryl-MurNAc-pentapeptide (lipid intermediate I) to form undecaprenyl-pyrophosphoryl-MurNAc-(pentapeptide)GlcNAc (lipid intermediate II).
  Evidence for the pathway: by sequence model

Pathway: peptidoglycan biosynthesis (cell wall biogenesis) in Maricaulis maris (strain MCS10) (Caulobacter maris).
